Organism: Mus musculus

Receptors in cell-cell communication lists:
Htr1a (5-hydroxytryptamine receptor 1A): listed by CellChatDB v2; 5-HT signalling; non-protein signaling; PMID 23328530
Htr1b (5-hydroxytryptamine receptor 1B): listed by CellChatDB v2; 5-HT signalling; non-protein signaling; PMID 23328530
Htr1d (5-hydroxytryptamine receptor 1D): listed by CellChatDB v2; 5-HT signalling; non-protein signaling; PMID 23328530
Htr1e: listed by CellChatDB v2; 5-HT signalling; non-protein signaling; PMID 23328530
Htr1f (5-hydroxytryptamine receptor 1F): listed by CellChatDB v2; 5-HT signalling; non-protein signaling; PMID 23328530
Htr2a (5-hydroxytryptamine receptor 2A): listed by CellChatDB v2; 5-HT signalling; non-protein signaling; PMID 23328530
Htr2b (5-hydroxytryptamine receptor 2B): listed by CellChatDB v2; 5-HT signalling; non-protein signaling; PMID 23328530
Htr2c (5-hydroxytryptamine receptor 2C): listed by CellChatDB v2; 5-HT signalling; non-protein signaling; PMID 23328530
Htr3a+Htr3b: listed by CellChatDB v2; 5-HT signalling; non-protein signaling; PMID 23328530
Htr4 (5-hydroxytryptamine receptor 4): listed by CellChatDB v2; 5-HT signalling; non-protein signaling; PMID 23328530
Htr5a (5-hydroxytryptamine receptor 5A): listed by CellChatDB v2; 5-HT signalling; non-protein signaling; PMID 23328530
Htr6 (5-hydroxytryptamine receptor 6): listed by CellChatDB v2; 5-HT signalling; non-protein signaling; PMID 23328530
Htr7 (5-hydroxytryptamine receptor 7): listed by CellChatDB v2; 5-HT signalling; non-protein signaling; PMID 23328530

Ligand: Tph1+Slc18a2